Organism: Escherichia coli K-12 MG1655
Source: ECMDB

Reactions of these enzymes among the pathway's metabolites
1. 2-Aminoacrylic acid + Water + Hydrogen Ion => Malonic semialdehyde + Ammonium; enzyme: Protein rutD (rutD)
2. Uracil + FMNH2 + Oxygen => Peroxyaminoacrylate + Flavin Mononucleotide + Hydrogen Ion; enzyme: Putative monooxygenase rutA (rutA)
3. Peroxyaminoacrylate + Water => 3-Aminoacrylate + Carbamic acid + Hydrogen Ion; enzyme: Putative isochorismatase family protein rutB (rutB)

Proteins
NADP-dependent L-serine/L-allo-threonine dehydrogenase ydfG (ydfG, b1539, P39831); Protein rutD (rutD, b1009, P75895); Putative NADH dehydrogenase/NAD(P)H nitroreductase rutE (rutE, b1008, P75894); Putative isochorismatase family protein rutB (rutB, b1011, P75897); Putative monooxygenase rutA (rutA, b1012, P75898); UPF0076 protein rutC (rutC, b1010, P0AFQ5)

Metabolites
2-Aminoacrylic acid; 3-Aminoacrylate; 3-Hydroxypropanoate; Ammonium; Carbamic acid; Carbon dioxide; FMNH2; Flavin Mononucleotide; Hydrogen ion; Malonic semialdehyde; NADP; NADPH; Oxygen; Peroxyaminoacrylate; Uracil; Ureidoacrylate peracid; Water

Pathway: Uracil degradation III (PW002026)